Pathway figure: Cholesterol‐driven LUAD‐BM and the therapeutic role of statins
Paper: Cholesterol Promotes Lung Adenocarcinoma Brain Metastasis by Stabilizing EGFR Protein to Drive EMT, Metabolic Reprogramming, and Premetastatic Niche Formation. Ying Chen, et al. Adv Sci (Weinh). 2026 Mar;13(17). PMC13042990, F9
Possible Homo sapiens genes, matched automatically to the figure's text: EGFR, IL4R, CD163

Caption: Schematic illustration of cholesterol‐driven LUAD‐BM and the therapeutic role of statins. Cholesterol promotes LUAD‐BM through multiple mechanisms: (1) In primary lung tumors, cholesterol stabilizes EGFR by reducing ubiquitination and proteasomal degradation, thereby activating AKT/NF‐κB signaling, enhancing glycolysis, and EMT. (2) In the BBB, cholesterol disrupts membrane integrity by promoting Claudin‐5 degradation through the mevalonate pathway and ubiquitin–lysosomal trafficking. (3) In the brain microenvironment, cholesterol facilitates IL‐4Rα recruitment into lipid rafts on microglia, leading to JAK1/STAT6 signaling activation and polarization into M2‐like phenotypes, which support tumor colonization. (4) These changes collectively enhance LUAD‐BM progression and reduce the efficacy of EGFR‐TKIs. Atorvastatin, an HMG‐CoA reductase inhibitor, counteracts these effects by suppressing cholesterol biosynthesis and reprogramming the tumor and brain microenvironment, thereby improving survival and treatment response
